Organisms with evidence: Pseudoalteromonas translucida TAC125, Rattus norvegicus, Sus scrofa, Panicum miliaceum, Methanocaldococcus jannaschii, Saccharomyces cerevisiae, Homo sapiens, Saccharolobus solfataricus, Escherichia coli str. K-12 substr. MG1655, Corynebacterium glutamicum ATCC 13032, Bacillus subtilis, Arabidopsis thaliana, Halomonas elongata DSM 2581, Vibrio cholerae, Agrobacterium fabrum str. C58, Corynebacterium glutamicum, Leptospira meyeri, Archaeoglobus fulgidus, endosymbiont of Riftia pachyptila, Ensifer meliloti, Allochromatium vinosum, Solanum tuberosum, Catharanthus roseus, Methanothermobacter thermautotrophicus, Phaeobacter inhibens
Source: MetaCyc
The source copy stores no step order; order and directions below are inferred from shared metabolites.

Reaction steps:
1. oxaloacetate + L-glutamate <=> L-aspartate + 2-oxoglutarate (EC 2.6.1.1)
   enzyme: aspartate aminotransferase [Pseudoalteromonas haloplanktis], encoded by aspC (Q3IED5)
   enzyme: aspartate transaminase [Rattus norvegicus], encoded by Got1 (P13221)
   enzyme: aspartate aminotransferase [Sus scrofa], encoded by GOT1 (P00503); cofactors: pyridoxal 5'-phosphate; inhibited by glutarate, maleate, succinate, adipate; located in cytosol
   enzyme: aspartate transaminase [Panicum miliaceum], encoded by AAT3 (Q43305); located in mitochondrion
   enzyme: aspartate aminotransferase [Methanocaldococcus jannaschii], encoded by serC (MJ0959)
   enzyme: aspartate aminotransferase [Saccharomyces cerevisiae], encoded by AAT2 (YLR027C); cofactors: pyridoxal 5'-phosphate
   enzyme: aspartate aminotransferase [Homo sapiens], encoded by GOT1 (P17174); located in cytosol
   enzyme: aspartate aminotransferase [Sulfolobus solfataricus], encoded by aspB-2 (SSO0897); cofactors: pyridoxal 5'-phosphate; inhibited by sodium tetrahydridoborate
   enzyme: aspartate transaminase [Escherichia coli], encoded by aspC (b0928); cofactors: pyridoxal 5'-phosphate; inhibited by (S)-4-amino-4,5-dihydro-2-thiophenecarboxylate, maleate (competitive), 2-methylaspartate (allosteric); located in cytosol
   enzyme: aspartate aminotransferase, gene not recorded
2. L-aspartate + ATP => L-aspartyl-4-phosphate + ADP (EC 2.7.2.4)
   enzyme: aspartokinase [Corynebacterium glutamicum], encoded by lysCβ (Cgl0251)
   enzyme: aspartate kinase I [Bacillus subtilis], encoded by dapG (BSU16760); inhibited by meso-diaminopimelate; located in cytosol
   enzyme: aspartate kinase [Escherichia coli], encoded by thrA (b0002); activated by L-homoserine; inhibited by L-threonine (competitive), L-lysine
   enzyme: aspartate kinase [Methanocaldococcus jannaschii], encoded by MJ0571; cofactors: Mg2+; inhibited by L-threonine (competitive)
   enzyme: aspartate kinase [Escherichia coli], encoded by lysC (b4024); inhibited by L-lysine (allosteric), S-(2-aminoethyl)-L-cysteine, L-leucine; located in cytosol
   enzyme: aspartate kinase [Escherichia coli], encoded by metL (b3940); located in cytosol
   enzyme: aspartate kinase [Arabidopsis thaliana], encoded by AK3 (At3g02020)
   enzyme: aspartate kinase II [Bacillus subtilis], encoded by lysCβ (BSU28470); activated by ammonium, K+; inhibited by L-lysine (noncompetitive)
   enzyme: aspartokinase [Halomonas elongata DSM 2581], encoded by lysC (E1V8H0)
   enzyme: aspartate kinase III [Bacillus subtilis], encoded by yclM (BSU03790); activated by L-threonine (allosteric); inhibited by L-lysine (noncompetitive)
3. L-aspartyl-4-phosphate + NADPH + H+ <=> L-aspartate 4-semialdehyde + phosphate + NADP+ (EC 1.2.1.11)
   enzyme: aspartate-semialdehyde dehydrogenase [Methanocaldococcus jannaschii], encoded by asd (MJ0205)
   enzyme: aspartate semialdehyde dehydrogenase [Arabidopsis thaliana], encoded by AT1G14810 (Q8VYI4)
   enzyme: aspartate-β-semialdehyde dehydrogenase [Vibrio cholerae], encoded by asd (VC_2036)
   enzyme: aspartate-semialdehyde dehydrogenase [Halomonas elongata DSM 2581], encoded by asd (E1VB58); inhibited by formaldehyde
   enzyme: aspartate-semialdehyde dehydrogenase [Escherichia coli], encoded by asd (b3433); inhibited by glutathione, boric acid, 5,5'-dithio-bis-2-nitrobenzoate, ammonium, Na+, L-2-amino-4-oxo-5-chloropentanoate (competitive), K+, iodoacetate (noncompetitive), p-hydroxymercuribenzoate (noncompetitive), tris, N-ethylmaleimide (noncompetitive), L-cystine; located in cytosol
   enzyme: aspartate semialdehyde dehydrogenase [Bacillus subtilis], encoded by asd (BSU16750)
4. L-aspartate 4-semialdehyde + NAD(P)H + H+ => L-homoserine + NAD(P)+ (EC 1.1.1.3)
   enzyme: homoserine dehydrogenase [Escherichia coli], encoded by thrA (b0002); activated by L-threonine (allosteric), ATP, K+; inhibited by L-2-amino-4-oxo-5-chloropentanoate
   enzyme: homoserine dehydrogenase [Escherichia coli], encoded by metL (b3940); located in cytosol
5. L-homoserine + acetyl-CoA <=> O-acetyl-L-homoserine + coenzyme A (EC 2.3.1.31)
   enzyme: homoserine O-acetyltransferase [Agrobacterium tumefaciens], encoded by metA (Atu2718)
   enzyme: homoserine O-acetyltransferase [Corynebacterium glutamicum], encoded by metX (Cgl0652)
   enzyme: homoserine O-acetyltransferase [Leptospira meyeri], encoded by metX (P94891)
   enzyme: homoserine O-acetyltransferase, gene not recorded; inhibited by L-selenomethionine, L-methionine, trifluoromethionine, α-methylmethionine, S-adenosyl-L-methionine (noncompetitive), L-ethionine
   enzyme: homoserine O-acetyltransferase [Saccharomyces cerevisiae], encoded by met2 (YNL277W); inhibited by L-homocysteine, S-adenosyl-L-methionine, L-cysteine, O-acetyl-L-serine, O-succinyl-L-homoserine, O-phospho-L-homoserine, penicillamine, S-adenosyl-L-homocysteine, O-acetyl-L-homoserine
6. H+ + sulfate + ATP <=> adenosine 5'-phosphosulfate + diphosphate (EC 2.7.7.4)
   enzyme: sulfate adenylyltransferase [Archaeoglobus fulgidus], encoded by sat (AF_1667); cofactors: Zn2+
   enzyme: sulfate adenylyltransferase [Arabidopsis thaliana], encoded by APS2 (At1g19920), APS1 (At3g22890); located in chloroplast
   enzyme: sulfate adenylyltransferase [Escherichia coli], encoded by cysD (b2752) + cysN (b2751); located in cytosol
   enzyme: sulfate adenylyltransferase [Homo sapiens], encoded by PAPSS1 (O43252), PAPSS2 (O95340)
   enzyme: sulfate adenylyltransferase [Saccharomyces cerevisiae], encoded by met3 (YJR010W); cofactors: Mg2+; inhibited by AMP (competitive), adenosine 5'-phosphosulfate (allosteric), hydrogen sulfide
   enzyme: sulfate adenylyltransferase, gene not recorded; cofactors: Zn2+, Co2+
   enzyme: sulfate adenylyltransferase [Arabidopsis thaliana], encoded by APS3 (At4g14680)
   enzyme: sulfate adenylyltransferase [endosymbiont of Riftia pachyptila], encoded by sat (Q54506)
   enzyme: ATP sulfurylase [Arabidopsis thaliana], encoded by APS4 (At5g43780)
   enzyme: sulfate adenylyltransferase, gene not recorded (protein sulfate adenylyltransferase large subunit + sulfate adenylyltransferase small subunit)
   enzyme: sulfate adenylyltransferase [Sinorhizobium meliloti], encoded by cysD (R00943) + cysN (R01111)
   enzyme: sulfate adenylyltransferase [Allochromatium vinosum], encoded by sat (Alvin_1118), cysD (D3RNJ5), cysN (D3RNJ6)
7. adenosine 5'-phosphosulfate + ATP => H+ + 3'-phosphoadenylyl-sulfate + ADP (EC 2.7.1.25)
   enzyme: adenylyl-sulfate kinase [Escherichia coli], encoded by cysC (b2750); cofactors: Mg2+; inhibited by adenosine 5'-phosphosulfate (competitive), 3'-phosphoadenylyl-sulfate, MgADP (competitive), MgADP; located in cytosol
   enzyme: APS kinase [Arabidopsis thaliana], encoded by AKN2 (At4g39940); located in plastid
   enzyme: adenylyl-sulfate kinase [Homo sapiens], encoded by PAPSS1 (O43252), PAPSS2 (O95340)
   enzyme: APS kinase [Arabidopsis thaliana], encoded by AKN1 (At2g14750); activated by a thioredoxin; inhibited by ATP (uncompetitive); located in plastid
   enzyme: adenylylsulfate kinase [Saccharomyces cerevisiae], encoded by met14 (YKL001C)
8. 3'-phosphoadenylyl-sulfate + a reduced thioredoxin => adenosine 3',5'-bisphosphate + sulfite + an oxidized thioredoxin + 2 H+ (EC 1.8.4.8)
   enzyme: phosphoadenosine phosphosulfate reductase [Escherichia coli], encoded by cysH (b2762); inhibited by adenosine 3',5'-bisphosphate (competitive); located in cytosol
   enzyme: phosphoadenosine phosphosulfate reductase [Saccharomyces cerevisiae], encoded by met16 (YPR167C)
9. sulfite + 3 NADPH + 5 H+ => hydrogen sulfide + 3 NADP+ + 3 H2O (EC 1.8.1.2)
   enzyme: assimilatory sulfite reductase (NADPH) [Saccharomyces cerevisiae], encoded by MET10 (YFR030W); cofactors: FAD, FMN, siroheme, an iron-sulfur cluster; inhibited by NADP+ (competitive), hydrogen sulfide (noncompetitive)
   enzyme: assimilatory sulfite reductase (NADPH) [Escherichia coli], encoded by cysJ (b2764) + cysI (b2763); cofactors: a [4Fe-4S] iron-sulfur cluster, FAD, FMN, siroheme; inhibited by NADP+ (competitive), p-chloromercuriphenylsulfonate, Co2+, arsenite (competitive), hydrogen cyanide (competitive); located in cytosol
   enzyme: assimilatory sulfite reductase (NADPH) [Saccharomyces cerevisiae], encoded by MET5
10. O-acetyl-L-homoserine + hydrogen sulfide <=> H+ + L-homocysteine + acetate (EC 2.5.1.49)
   enzyme: O-acetylhomoserine sulfhydrylase [Leptospira meyeri], encoded by metY (P94890); inhibited by S-adenosyl-L-methionine, L-methionine
   enzyme: O-acetylhomoserine sulfhydrylase [Corynebacterium glutamicum], encoded by metY (Cgl0653)
   enzyme: O-acetylhomoserine sulfhydrylase, gene not recorded; cofactors: pyridoxal 5'-phosphate; inhibited by L-homoserine, O-acetyl-L-serine, L-methionine
   enzyme: O-acetylhomoserine sulfhydrylase [Saccharomyces cerevisiae], encoded by met17 (YLR303W); cofactors: pyridoxal 5'-phosphate; inhibited by L-methionine (competitive), L-homoserine (competitive), O-succinyl-L-homoserine (competitive), L-penicillamine, semicarbazide, phenylhydrazine, hydroxylamine
   follows step 5
11. 5-methyltetrahydropteroyl tri-L-glutamate + L-homocysteine => tetrahydropteroyl tri-L-glutamate + L-methionine (EC 2.1.1.14)
   enzyme: 5-methyltetrahydropteroyltriglutamate:homocysteine S-methyltransferase, gene not recorded (protein methionine synthase)
   enzyme: methionine synthase [Arabidopsis thaliana], encoded by AtMS2 (At3g03780); located in cytosol
   enzyme: cobalamin-independent homocysteine transmethylase [Escherichia coli], encoded by metE (b3829); cofactors: Zn2+; inhibited by EDTA, 5-methyl-tetrahydropteroyl-α-glutamylglutamate, pteroyl-γ-glutamyl-γ-glutamylglutamate (competitive), tetrahydropteroyl-α-glutamylglutamate (competitive); located in cytosol
   enzyme: cobalamin-independent homocysteine transmethylase [Bacillus subtilis], encoded by metE (BSU13180)
   enzyme: cobalamin-independent methionine synthase [Corynebacterium glutamicum], encoded by metE (Cgl1139)
   enzyme: homocysteine methyltransferase [Saccharomyces cerevisiae], encoded by met6 (YER091C)
   enzyme: methionine synthase, gene not recorded; inhibited by phosphate, EDTA
   enzyme: methionine synthase, gene not recorded
   enzyme: cobalamin-independent homocysteine transmethylase [Solanum tuberosum], encoded by StMS1
   enzyme: cobalamin-independent homocysteine transmethylase [Arabidopsis thaliana], encoded by AtMS1; located in cytosol
   enzyme: cobalamin-independent homocysteine transmethylase [Catharanthus roseus], encoded by metE; located in cytosol
12. L-homocysteine + a 5-methyltetrahydrofolate => L-methionine + a tetrahydrofolate (EC 2.1.1.13)
   enzyme: methionine synthase [Escherichia coli], encoded by metH (b4019); cofactors: methylcob(III)alamin, Zn2+; inhibited by L-methionine, 5,6,7,8-tetrahydrofolate; located in cytosol
   enzyme: methionine synthase [Methanothermobacter thermautotrophicus], encoded by metE (MTBMA_c11710); cofactors: a methylcobamide
   enzyme: methionine synthase [Homo sapiens], encoded by MTR (Q99707); cofactors: methylcob(III)alamin
   enzyme: cob(I)alamin-dependent methionine synthase [Corynebacterium glutamicum], encoded by metH (Q8NQD1)
   enzyme: methionine synthase, gene not recorded; cofactors: methylcob(III)alamin
   enzyme: cobalamin-dependent methionine synthase [Rattus norvegicus], encoded by Mtr
   enzyme: cobalamin-dependent methionine synthase [Phaeobacter inhibens], encoded by PGA1_c13350 (I7EYQ6), PGA1_c13370 (I7EW88), PGA1_c16040 (I7E0U3)
   follows step 10

Genes (53): aspC, Got1, GOT1, AAT3, serC, AAT2, aspB-2, lysCβ, dapG, thrA, MJ0571, lysC, metL, AK3, yclM, asd, AT1G14810, metA, metX, met2, sat, APS2, cysD, cysN, PAPSS1, APS1, PAPSS2, met3, APS3, APS4, cysC, AKN2, AKN1, met14, cysH, met16, MET10, cysJ, cysI, MET5, metY, met17, AtMS2, metE, met6, StMS1, AtMS1, metH, MTR, Mtr, PGA1_c13350, PGA1_c13370, PGA1_c16040

Pathway name: superpathway of L-methionine biosynthesis (by sulfhydrylation)

Identifier: PWY-5345
Pathway class: L-methionine De Novo Biosynthesis
Sub-pathways: assimilatory sulfate reduction I; L-methionine biosynthesis III; L-homocysteine biosynthesis; L-homoserine biosynthesis; L-aspartate biosynthesis
Linked pathways: oxaloacetate -> TCA cycle I (prokaryotic)
Expected taxonomic range: Bacteria; Fungi
Key reactions: homoserine O-acetyltransferase; O-acetylhomoserine sulfhydrylase; adenylyl-sulfate kinase
